Pathway figure: Downregulation of G2/mitotic-specific cyclinB1 triggers autophagy via AMPK-ULK1-dependent signal pathway in nasopharyngeal carcinoma cells
Paper: Downregulation of G2/mitotic-specific cyclinB1 triggers autophagy via AMPK-ULK1-dependent signal pathway in nasopharyngeal carcinoma cells. Xianhe Xie, et al. Cell Death Dis. 2019 Feb;10(2):94. PMC6353984, F5
Possible Homo sapiens genes, matched automatically to the figure's text: CCNB1, ULK1, ATG13, ATG14, ATG4A

Caption: Silencing of cyclinB1 elevated the reactive oxygen species levels. This in turn directly activated AMPKα by phosphorylating at Thr172 and then activated ULK1 by phosphorylating at Ser555 leading to autophagy. Activated AMPKα also phosphorylated beclin-1 at Ser93 site, which further enhanced the activity of PI3K compound. Moreover, elevated ATG4a cleaved the C-terminal part of MAP1LC3 allowing the release of (LC3-I). Then a subpopulation of LC3-I was subsequently converted into a LC3-II. Additionally, p62 bound autophagosomal membrane protein LC3/Atg8, delivering p62-containing protein aggregated to the autophagosome, which led to a decline in p62 level. Arrows represented promotion events, blunt arrows indicated suppression events
